Reaction: L-leucine + ATP + a tRNALeu = diphosphate + AMP + L-Leucyl-tRNA
Not balanced or not checked.

The same reaction in each source database:
- KEGG: ATP + L-Leucine + tRNA(Leu) <=> AMP + Diphosphate + L-Leucyl-tRNA

Names: L-leucine:tRNA(Leu) ligase (AMP-forming); leucine--tRNA ligase
EC numbers: 6.1.1.4 (leucine--tRNA ligase)
Source identifiers: KEGG R03657
MetaNetX MNXR145430
